Crosstalk between ionizing radiation-induced apoptosis and NFKB pathway
Overcoming cancer therapy resistance by targeting inhibitors of apoptosis proteins and nuclear factor-kappa B. Yao Dai, et al. Am J Transl Res. 2009;1(1):1-15. PMC2776288, Figure 2

Crosstalk between ionizing radiation-induced apoptosis and NF-κB pathway. IR activates both apoptosis and NF-κB signaling pathway. IR triggers instrinsic apoptosis pathway as described in . Simultaneously, NF-κB pathway is activated by IR-induced DNA damage. IR induced double-strand breaks (DSB) directly activates initiator kinase ATM and PIDD, which further recruit NEMO, also known as IKKγ, by multiple steps of posttranslational modification. Modified NEMO joins formation of IKKs signalosome and further activates classical NF-κB pathway. Upon apoptotic stimuli (IR or TNFα), natural Smac can bind to both XIAP and cIAPs, and predominantly neutralize the suppression effect of XIAP on caspases. It has been shown that cIAP-1 physically binds to TRAF2 and regulates its function through ubiquitination in TNFα signaling. Smac-mimetics that function as IAP-antagonists, not only promote caspase activation by neutralizing IAPs, but also interferes the stability and interaction between cIAP-1/2 and TRAF2, thus modulate the balance between apoptosis and NF-κB signaling pathway.

Candidate Homo sapiens genes, from OCR of the figure and alias matching: TRAF2, BAX, ATM, BID, XIAP
